1-Methyl-4-phenyl-1,2,3,6-tetrahydropyridine
Cricetulus griseus, Comparative Toxicogenomics Database, MeSH D015632

Effects on cell and tissue processes:
- 1-Methyl-4-phenyl-1,2,3,6-tetrahydropyridine results in increased positive regulation of cell death, in CHO Cells (PMID 17555897)
- Cullen corylifolium extract inhibits the reaction [1-Methyl-4-phenyl-1,2,3,6-tetrahydropyridine results in increased positive regulation of cell death], in CHO Cells (PMID 17555897)
